ytqI
Bacillus subtilis 168, DBTBS 4.1

Genes
Genes Synonyms Direction Genome position Function COG ID
ytqI
- 2994947..2995888

ytqI-BAC  

Operon evidence: Genome analysis; upstream and downstream gene are on the opposite strand
Reference: Lapidus A, et al. (1997), Genbank AF008220

Promoters

No Data

Terminator

Terminator sequence Absolute position Position from stop codon Free energy [kcal/mol] Downstream of
TAAAGAACACGAGTAGAGGGGAGACCCTCTCTCTTAGTGTTCATCTGT
          >>>>>>>>>>    <<<<<<<<<
2995891..2995913
-966..-944
-16.9
ytqI
